Organism: Escherichia coli (strain ATCC 8739 / DSM 1576 / NBRC 3972 / NCIMB 8545 / WDCM 00012 / Crooks)

Sub-pathway: L-glutamate and succinate from L-arginine
Step 1 of 5: Arginine N-succinyltransferase, gene astA (EcolC_1885), UniProt B1IPI3, EC 2.3.1.109
  succinyl-CoA + L-arginine = N(2)-succinyl-L-arginine + CoA + H(+) [RHEA:15185]
  Evidence for the pathway: by sequence model
Step 2 of 5: N-succinylarginine dihydrolase, gene astB (EcolC_1887), UniProt B1IPI5, EC 3.5.3.23
  N(2)-succinyl-L-arginine + 2 H2O + 2 H(+) = N(2)-succinyl-L-ornithine + 2 NH4(+) + CO2 [RHEA:19533]
  Function: Catalyzes the hydrolysis of N(2)-succinylarginine into N(2)-succinylornithine, ammonia and CO(2).
  Evidence for the pathway: by sequence model
Step 3 of 5: Succinylornithine transaminase, gene astC (EcolC_1884), UniProt B1IPI2, EC 2.6.1.81
  N(2)-succinyl-L-ornithine + 2-oxoglutarate = N-succinyl-L-glutamate 5-semialdehyde + L-glutamate [RHEA:16953]
  Cofactors: pyridoxal 5'-phosphate
  Evidence for the pathway: by sequence model
Step 4 of 5: N-succinylglutamate 5-semialdehyde dehydrogenase, gene astD (EcolC_1886), UniProt B1IPI4, EC 1.2.1.71
  N-succinyl-L-glutamate 5-semialdehyde + NAD(+) + H2O = N-succinyl-L-glutamate + NADH + 2 H(+) [RHEA:10812]
  Function: Catalyzes the NAD-dependent reduction of succinylglutamate semialdehyde into succinylglutamate.
  Evidence for the pathway: by sequence model
Step 5 of 5: Succinylglutamate desuccinylase, gene astE (EcolC_1888), UniProt B1IPI6, EC 3.5.1.96
  N-succinyl-L-glutamate + H2O = L-glutamate + succinate [RHEA:15169]
  Cofactors: Zn(2+)
  Evidence for the pathway: by sequence model

Pathway: L-arginine degradation via AST pathway (amino-acid degradation) in Escherichia coli (strain ATCC 8739 / DSM 1576 / NBRC 3972 / NCIMB 8545 / WDCM 00012 / Crooks).
